Subunit: TEAD3
Organism: Homo sapiens

Complexes listed under this subunit:
- TEAD3 x4 [PDB; PDB:8p0m, PDB:8zbh, PDB:5emw, PDB:9ixt, PDB:7zjq, PDB:8a0v, PDB:8a0u, PDB:9ixs]